Organism: Homo sapiens
Source: CORUM
Cell line: human SNX expressed in COS7 cells
Purification: coimmunoprecipitation
Reference: PMID 9819414

Subunits (2):
- SNX2 (sorting nexin 2): Sorting nexin-2
- SNX4 (sorting nexin 4): Sorting nexin-4

Complex: SNX2-SNX4 complex
SNX2 forms heteromeric complexes with SNX1, SNX1A, and SNX4 but not with SNX3. SNX2 (519 aa) and SNX4 (450 aa) are splice variants/isoforms;
Functions: protein transport
